1-18:0-2-18:3-phosphatidylinositol (cpd25176) in ModelSEED biochemistry

formula C45H80O13P, charge -1, mass 860.0; SMILES CC/C=C\C/C=C\C/C=C\CCCCCCCC(=O)O[C@H](COC(=O)CCCCCCCCCCCCCCCCC)COP(=O)([O-])O[C@@H]1[C@H](O)[C@H](O)[C@@H](O)[C@H](O)[C@H]1O; InChIKey ULRXGRJFRFBBDW-CSTDANEYSA-M

Synonyms: 1-octadecanoyl-2-(9Z,12Z,15Z-octadecatrienoyl)-sn-glycero-3-phospho-(1'-myo-inositol); 18:0-18:3-PI

MetaCyc CPD-8326

Formed in:
- H2O [inside] + ATP [inside] + 1-18:0-2-18:3-phosphatidylinositol [inside] => ADP [inside] + Phosphate [inside] + H+ [inside] + 1-18:0-2-18:3-phosphatidylinositol [outside] (rxn18263, EC 3.6.3.1)